Saquinavir mesylate (USP)
KEGG drug D01160
Also called: Saquinavir mesilate (JAN); Invirase (TN)

## Properties
- Formula: C38H50N6O5. CH4SO3
- Exact mass: 766.3724
- Mol weight: 766.95

## Efficacy
- Antiviral, HIV protease inhibitor

## Diseases
- HIV-1 infection

## Targets
- HIV protease

## Pathways of the targets
- Viral genome structure (ko03230)
- Viral life cycle - HIV-1 (ko03250)

## Metabolism
- Enzyme: CYP3A4
- Transporter: ABCB1

## Class
- Antiviral
- DG03107  Anti-HIV agent
- DG01647  HIV protease inhibitor
- Metabolizing enzyme substrate
- DG01633  CYP3A/CYP3A4 substrate
- DG02913  CYP3A4 substrate
- Transporter substrate
- DG01665  ABCB1 substrate

## Classification
- Anatomical Therapeutic Chemical (ATC) classification > J ANTIINFECTIVES FOR SYSTEMIC USE > J05 ANTIVIRALS FOR SYSTEMIC USE > J05A DIRECT ACTING ANTIVIRALS > J05AE Protease inhibitors > J05AE01 Saquinavir
- USP drug classification > Antivirals > Anti-HIV Agents, Protease Inhibitors (PI) > Saquinavir
- Drug groups > Antiviral > DG03107  Anti-HIV agent > DG01647  HIV protease inhibitor > DG00653  Saquinavir
- Drug groups > Metabolizing enzyme substrate > DG01633  CYP3A/CYP3A4 substrate > DG02913  CYP3A4 substrate > DG00653  Saquinavir
- Drug groups > Transporter substrate > DG01665  ABCB1 substrate > DG00653  Saquinavir
- Antimicrobials > Antivirals > Polyprotein cleavage inhibitor > HIV protease inhibitor
- New drug approvals in Europe [br08329.html] > European public assessment reports (EPAR) authorised medicine
- Drug metabolizing enzymes and transporters [br08309.html] > Drug metabolizing enzymes
- Drug metabolizing enzymes and transporters [br08309.html] > Drug transporters

## Comment
- Same as: C12560
- ATC code: J05AE01
- Chemical structure group: DG00653

## Cross-references
- CAS: 149845-06-7
- PubChem: 7848223
- ChEBI: 32121
- LigandBox: D01160
- J-GLOBAL: J943.253A
